MNXR197415: N-acetylneuraminylgalactosylglucosyl-glucoside beta-1,4-N-acetylgalactosaminyltransferase

Reaction: UDP-N-acetyl-alpha-D-galactosamine (MNXM1100890) + a ganglioside GM3 (MNXM1371880) = UDP (MNXM1102128) + N-acetyl-beta-D-galactosaminyl-(1->4)-alpha-N-acetylneuraminosyl-(2->3)-beta-D-galactosyl-(1->4)-beta-D-glucosylceramide (MNXM727108)
Not balanced or not checked.
EC numbers: 2.4.1.165 (N-acetylneuraminylgalactosylglucosyl-glucoside beta-1,4-N-acetylgalactosaminyltransferase)

The same reaction in each source database:
- MetaCyc 2.4.1.165-RXN: UDP-N-acetyl-alpha-D-galactosamine + a ganglioside GM3 => an N-acetyl-beta-D-galactosaminyl-(1->4)-[alpha-N-acetylneuraminyl-(2->3)]-beta-D-galactosyl-(1->4)-beta-D-glucosyl-(11)-ceramide + UDP + H+
